Pathway figure: Mechanism and function of therapy-induced senescence
Paper: The Dynamic Process and Its Dual Effects on Tumors of Therapy-Induced Senescence. Chenxi Liao, et al. Cancer Manag Res. 2020;12:13553-13566. PMC7781229, F1
Possible Homo sapiens genes, matched automatically to the figure's text: SUV39H1, ATR, ATM, PML, CDK6, CDK4

Caption: The mechanism and function of therapy-induced senescence. (A) Therapy induce senescence-associated growth arrest by generating DNA damage or targeting reinitiation of senescent pathway signaling. (B) The senescent cells could reprogram with stemness by Suv39 h1 or p53 inactivation, Wnt stem signaling activation and/or derepression of the H3K9 me3 mark. (C) The SASP is an important mediator of cross-talk between senescent cells and nonsenescent cells. Scheme summarizing some of the functions associated with the SASP.
